Reaction: 1-Acyl-sn-glycero-3-phosphocholine (MNXM1107999) + Acyl-CoA (MNXM729254) = phosphatidylcholine(1+) (MNXM726687) + CoA (MNXM727276)
Not balanced or not checked.
Compounds:
- 1-Acyl-sn-glycero-3-phosphocholine (MNXM1107999; sabiorkM:7169), C9H20NO7P*, charge 1, SMILES [*]C(=O)OCC(O)COP(=O)(O)OCC[N+](C)(C)C
- Acyl-CoA (MNXM729254; sabiorkM:1923), C22H35N7O17P3S*, charge 0, SMILES [*]C(=O)SCCNC(=O)CCNC(=O)C(O)C(C)(C)COP(=O)(O)OP(=O)(O)OCC1OC(N2C=NC3=C(N)N=CN=C32)C(O)C1OP(=O)(O)O
- phosphatidylcholine(1+) (MNXM726687; chebi:49183), C10H19NO8P*2, charge 1, SMILES [*]C(=O)OCC(COP(=O)(O)OCC[N+](C)(C)C)OC([*])=O
- CoA (MNXM727276; chebi:57287), C21H32N7O16P3S, charge -4, SMILES CC(C)(COP(=O)([O-])OP(=O)([O-])OC[C@H]1O[C@@H](N2C=NC3=C2N=CN=C3N)[C@H](O)[C@@H]1OP(=O)([O-])[O-])[C@@H](O)C(=O)NCCC(=O)NCCS

The same reaction in each source database:
- SABIO-RK: Acyl-CoA + 1-Acyl-sn-glycero-3-phosphocholine = Coenzyme A + Phosphatidylcholine

Names: 1-acylglycerophosphocholine O-acyltransferase
EC numbers: 2.3.1.23 (1-acylglycerophosphocholine O-acyltransferase)
Source identifiers: SABIO-RK 1532
MetaNetX MNXR147232
